An enzyme

Reaction
- (S)-norcoclaurine + H2O = dopamine + 4-hydroxyphenylacetaldehyde

Reactions in KEGG
- 3,4-Dihydroxyphenylacetaldehyde + Dopamine <=> (S)-Norlaudanosoline + H2O (R04084)
- 4-Hydroxyphenylacetaldehyde + Dopamine <=> (S)-Norcoclaurine + H2O (R04305)

Substrates
- (S)-norcoclaurine; H2O

Products
- dopamine; 4-hydroxyphenylacetaldehyde

Pathways
- Isoquinoline alkaloid biosynthesis (map00950)
- Metabolic pathways (map01100)
- Biosynthesis of secondary metabolites (map01110)

The enzyme described above: (S)-norcoclaurine synthase
EC 3.5.99.14
Class: Hydrolases > Acting on carbon-nitrogen bonds, other than peptide bonds > In other compounds
Systematic name: (S)-norcoclaurine dopamine hydrolase (4-hydroxyphenylacetaldehyde-forming)
Also called: (S)-norlaudanosoline synthase; 4-hydroxyphenylacetaldehyde hydro-lyase (adding dopamine); 4-hydroxyphenylacetaldehyde hydro-lyase [adding dopamine, (S)-norcoclaurine-forming]

Comment
- The reaction makes a six-membered ring by forming a bond between C-6 of the 3,4-dihydroxyphenyl group of the dopamine and C-1 of the aldehyde in the imine formed between the substrates. The product is the precursor of the benzylisoquinoline alkaloids in plants. The enzyme, formerly known as (S)-norlaudanosoline synthase, will also catalyse the reaction of 4-(2-aminoethyl)benzene-1,2-diol + (3,4-dihydroxyphenyl)acetaldehyde to form (S)-norlaudanosoline, but this alkaloid has not been found to occur in plants.

Orthologs
- (S)-norcoclaurine synthase (NCS, K13382)

History
- EC 3.5.99.14 created 1984 as EC 4.2.1.78, modified 1999, transferred 2024 to EC 3.5.99.14

References
- Stadler R and Zenk MH. A revision of the generally accepted pathway for the biosynthesis of the benzyltetrahydroisoquinoline reticuline. Liebigs Ann Chem 555-562 (1990)
- Stadler R et al. (S)-Norcoclaurine is the central intermediate in benzylisoquinoline alkaloid biosynthesis. Phytochemistry 28:1083-1086 (1989)
- Samanani N and Facchini PJ. Purification and characterization of norcoclaurine synthase. The first committed enzyme in benzylisoquinoline alkaloid biosynthesis in plants. J Biol Chem 277:33878-83 (2002) PMID:12107162
